Phenformin Drug Metabolism (PW132353)

Organism: Homo sapiens
Category: Metabolic

Proteins:
Solute carrier organic anion transporter family member 1B1 (SLCO1B1, Q9Y6L6)

Compounds and other labels in the diagram:
Liver; Phenformin

Summary:
Phenformin is a drug that is not metabolized by the human body as determined by current research and biotransformer analysis. Phenformin passes through the liver and is then excreted from the body mainly through the kidney.

References:
PMID 29126136